DHX57 (DEAH (Asp-Glu-Ala-Asp/His) box polypeptide 57)
Signalling relations curated in SPIKE. Organism: Homo sapiens.

- Interacts with: DDX56 (IP) [PMID 17353931]; LYAR (IP) [PMID 17353931]